Reaction: NADH + oxidized MTHFR <-> NAD+ + reduced MTHFR (SABIO-RK)

Escherichia coli: methylenetetrahydrofolate reductase [NAD(P)H] (EC 1.5.1.20), metF (P0AEZ1). Source: Methylenetetrahydrofolate reductase from Escherichia coli: elucidation of the kinetic mechanism by steady-state and rapid-reaction studies (PMID 11371181).
  oxidized MTHFR + NADH => NAD+ + reduced MTHFR
Escherichia coli: methylenetetrahydrofolate reductase [NAD(P)H] (EC 1.5.1.20), metF (P0AEZ1). Source: Folate activation and catalysis in methylenetetrahydrofolate reductase from Escherichia coli: roles for aspartate 120 and glutamate 28 (PMID 11371182).
  oxidized MTHFR + NADH => NAD+ + reduced MTHFR; cofactor FAD